Organism: Homo sapiens
Source: TRRUST v2
Content: regulatory links found by sentence-based text mining and checked by hand

Targets, direction not stated (1):
- PF4 (platelet factor 4): PMID 9207209

Transcription factor: TIAL1 (TIA1 cytotoxic granule associated RNA binding protein like 1)
